Organism: Pseudomonas fluorescens (strain Pf0-1)

Sub-pathway: CDP-diacylglycerol from sn-glycerol 3-phosphate
Step 1 of 3: Glycerol-3-phosphate acyltransferase, gene plsB (Pfl01_1084), UniProt Q3KHC9, EC 2.3.1.15
  sn-glycerol 3-phosphate + an acyl-CoA = a 1-acyl-sn-glycero-3-phosphate + CoA [RHEA:15325]
  Location: Cell inner membrane; Peripheral membrane protein; Cytoplasmic side
  Evidence for the pathway: by sequence model

Pathway: CDP-diacylglycerol biosynthesis (phospholipid metabolism) in Pseudomonas fluorescens (strain Pf0-1).
